Decreased testosterone by the fetal Leydig cells, Activation by other estradiol agonists
Key event 659, AOP-Wiki

Level of organisation: Cellular
Component: process estrogen receptor activity (GO:0030284), object estrogen receptor (PR:000007204), action increased

Part of:
- Modulation of Adult Leydig Cell Function Subsequent to Estradiaol Activation in the Fetal Testis (AOP 67, as molecular initiating event)